MNXR192865: reaction in the MetaNetX namespace

Reaction: precolibactin 16a + 2 N-myristoyl-D-asparagine + 2 H(+) + 2 H2O = precolibactin 1491
Mass and charge balanced.
Compounds:
- precolibactin 16a (MNXM1132181; metacycM:CPD-22721), C37H42N9O6S2, charge 1, SMILES C[C@H]1CCC(C2=C(CC(=O)NCC(=O)C3=CSC([C@@H]([NH3+])C(=O)C4=CSC(CNC(=O)CC5=C(C6=N[C@@H](C)CC6)C(=O)NC56CC6)=N4)=N3)C3(CC3)NC2=O)=N1
- N-myristoyl-D-asparagine (MNXM1132183; metacycM:CPD-22723), C18H33N2O4, charge -1, SMILES CCCCCCCCCCCCCC(=O)N[C@H](CC(N)=O)C(=O)[O-]
- H(+) (MNXM1; mnx:PROTON), H, charge 1, SMILES [H+]
- H2O (WATER; mnx:WATER), H2O, charge 0, SMILES [H]O[H]
- precolibactin 1491 (MNXM1132182; metacycM:CPD-22722), C73H114N13O16S2, charge 1, SMILES CCCCCCCCCCCCCC(=O)N[C@H](CC(N)=O)C(=O)N[C@@H](C)CCC(=O)CC(=O)NC1(C(=O)CC(=O)NCC(=O)C2=CSC([C@@H]([NH3+])C(=O)C3=CSC(CNC(=O)CC(=O)C4(NC(=O)CC(=O)CC[C@H](C)NC(=O)[C@@H](CC(N)=O)NC(=O)CCCCCCCCCCCCC)CC4)=N3)=N2)CC1

The same reaction in each source database:
- MetaCyc RXN-21103: precolibactin 1491 => precolibactin 16a + 2 N-myristoyl-D-asparagine + 2 H2O + 2 H+
